MNXR187949: 4alpha-methyl-cholesta-8-enol 4- monooxygenase

Reaction: 4alpha-carboxy-5alpha-cholest-8-ene-3beta-ol + 6 FERRICYTOCHROME-B5 + 4 H2O = 6 FERROCYTOCHROME-B5 + 3 O2 + 4alpha-methyl-5alpha-cholest-8-en-3beta-ol
Not balanced or not checked.
Compounds:
- 4alpha-carboxy-5alpha-cholest-8-ene-3beta-ol (MNXM726071; chebi:87055), C28H45O3, charge -1, SMILES CC(C)CCC[C@@H](C)[C@H]1CC[C@H]2C3=C(CC[C@]12C)[C@@]1(C)CC[C@H](O)[C@@H](C(=O)[O-])[C@@H]1CC3
- FERRICYTOCHROME-B5 (MNXM726595; seedM:cpd27029), C34H30FeN4O4*, charge -1, SMILES [*][Fe-]123N4C5=CC6=C(C=C)C(C)=C(C=C7C(C)=C(CCC(=O)[O-])C(=[N+]71)[CH+]C1=C(CCC(=O)[O-])C(C)=C(C=C4C(C=C)=C5C)N12)N63
- H2O (WATER; mnx:WATER), H2O, charge 0, SMILES [H]O[H]
- FERROCYTOCHROME-B5 (MNXM726613; seedM:cpd27031), C34H30FeN4O4*, charge -2, SMILES [*][Fe-2]123N4C5=CC6=C(C=C)C(C)=C(C=C7C(C)=C(CCC(=O)[O-])C(=[N+]71)[CH+]C1=C(CCC(=O)[O-])C(C)=C(C=C4C(C=C)=C5C)N12)N63
- O2 (MNXM735438; chebi:15379), O2, charge 0, SMILES O=O
- 4alpha-methyl-5alpha-cholest-8-en-3beta-ol (MNXM736087; chebi:87051), C28H48O, charge 0, SMILES CC(C)CCC[C@@H](C)[C@H]1CC[C@H]2C3=C(CC[C@]12C)[C@@]1(C)CC[C@H](O)[C@@H](C)[C@@H]1CC3

The same reaction in each source database:
- ModelSEED rxn48353 (4alpha-methyl-cholesta-8-enol 4- monooxygenase): 3 O2 + 5 H+ + 4alpha-methyl-cholesta-8-enol + 6 FERROCYTOCHROME-B5 = 4 H2O + 4alpha-carboxy-5alpha-cholesta-8-en-3beta-ol + 6 FERRICYTOCHROME-B5
